Metabolomics analysis of gut barrier dysfunction in a trauma-hemorrhagic shock rat model
Metabolomics analysis of gut barrier dysfunction in a trauma-hemorrhagic shock rat model. Zhongqi Li, et al. Biosci Rep. 2019 Jan 31;39(1):BSR20181215. PMC6328858, F5

(A) Glycolysis and pentose phosphate pathway. (B) TCA cycle and ATP biosynthesis. Significantly increased metabolites in THS-treated rats are colored in red, whereas decreased metabolites in THS-treated rats are colored in blue. DHAP, dihydroxy acetone phosphate.
